Reaction: H2O + P1,P4-Bis(5'-guanosyl) tetraphosphate <-> GTP + GMP (SABIO-RK)

Artemia salina: bis(5'-nucleosyl)-tetraphosphatase (asymmetrical) (EC 3.6.1.17).
  - H2O + P1,P4-Bis(5'-guanosyl) tetraphosphate => GMP + GTP; pH 7.5; Km(P1,P4-Bis(5'-guanosyl) tetraphosphate) 5e-06 M, concentration(P1,P4-Bis(5'-guanosyl) tetraphosphate) 3.3e-06 to 1.3e-05 M
  - H2O + P1,P4-Bis(5'-guanosyl) tetraphosphate => GMP + GTP; rate law Competitive product inhibition; pH 7.5; concentration(P1,P4-Bis(5'-guanosyl) tetraphosphate) 5e-06 to 5e-05 M, Ki(GMP) 2.4e-05 M, concentration(GMP) 5e-05 M
  - H2O + P1,P4-Bis(5'-guanosyl) tetraphosphate => GTP + GMP; rate law Competitive inhibition; pH 7.5; Ki(GDP) 5.6e-05 M, concentration(GDP) 6.8e-05 M, concentration(P1,P4-Bis(5'-guanosyl) tetraphosphate) 5e-06 to 5e-05 M
  - P1,P4-Bis(5'-guanosyl) tetraphosphate + H2O => GMP + GTP; rate law Competitive product inhibition; pH 7.5; Ki(GTP) 1.4e-05 M, concentration(P1,P4-Bis(5'-guanosyl) tetraphosphate) 5e-06 to 5e-05 M, concentration(GTP) 5e-05 M
  - H2O + P1,P4-Bis(5'-guanosyl) tetraphosphate => GTP + GMP; rate law Competitive inhibition; pH 7.5; Ki(ATP) 3e-05 M, concentration(ATP) 0.0001 M, concentration(P1,P4-Bis(5'-guanosyl) tetraphosphate) 5e-06 to 5e-05 M
  - H2O + P1,P4-Bis(5'-guanosyl) tetraphosphate => GMP + GTP; rate law Competitive inhibition; pH 7.5; concentration(Guanosine 5'-tetraphosphate) 5.6e-08 M, concentration(P1,P4-Bis(5'-guanosyl) tetraphosphate) 5e-06 to 5e-05 M, Ki(Guanosine 5'-tetraphosphate) 6e-09 M
  - P1,P4-Bis(5'-guanosyl) tetraphosphate + H2O => GTP + GMP; rate law Competitive inhibition; pH 7.5; concentration(Adenosine 5'-tetraphosphate) 4.2e-07 M, Ki(Adenosine 5'-tetraphosphate) 1.3e-07 M, concentration(P1,P4-Bis(5'-guanosyl) tetraphosphate) 5e-06 to 5e-05 M
  - P1,P4-Bis(5'-guanosyl) tetraphosphate + H2O => GTP + GMP; pH 7.5; Km(P1,P4-Bis(5'-guanosyl) tetraphosphate) 4e-06 M, concentration(P1,P4-Bis(5'-guanosyl) tetraphosphate) 5e-06 to 5e-05 M